MNXR160136: O-antigen group O:9 46 27 polymerase yielding a short O antigen length (15 repeat units)

Reaction: Periplasmic O antigen group O:9 46 27 polysaccharide with a short chain length (15 repeat units) + 4 undecaprenyl diphosphate = 5 Undecaprenyl-diphosphate-galactose-(alpha 1->3)-rhamnose-(alpha 1->4)-mannose-(alpha1->3)-tyvelose
Not balanced or not checked.
Compounds:
- Periplasmic O antigen group O:9 46 27 polysaccharide with a short chain length (15 repeat units) (MNXM1092412; biggM:OA9_46_27_ST)
- undecaprenyl diphosphate (MNXM1364680; chebi:53042), C55H92O7P2, charge 0, SMILES CC(C)=CCCC(C)=CCCC(C)=CCCC(C)=CCCC(C)=CCCC(C)=CCCC(C)=CCCC(C)=CCCC(C)=CCCC(C)=CCCC(C)=CCOP(=O)(O)OP(=O)(O)O
- Undecaprenyl-diphosphate-galactose-(alpha 1->3)-rhamnose-(alpha 1->4)-mannose-(alpha1->3)-tyvelose (MNXM1094353; biggM:udcdpgal_a1_3_rmn_a1_4_man_a1_3_tyv)

The same reaction in each source database:
- BiGG OA9_46_27PST (O-antigen group O:9 46 27 polymerase yielding a short O antigen length (15 repeat units)): 4 Undecaprenyl diphosphate + Periplasmic O antigen group O:9 46 27 polysaccharide with a short chain length (15 repeat units) = 5 Undecaprenyl-diphosphate-galactose-(alpha 1->3)-rhamnose-(alpha 1->4)-mannose-(alpha1->3)-tyvelose
